# DPH5
Organism: Homo sapiens
Identifier: Q9H2P9
Protein name: Diphthine methyl ester synthase

Regulation collected from pathway and interaction resources:
- MYC (Myc proto-oncogene protein) activates DPH5 [SPIKE; PMID 17093053]
- AR (Androgen receptor) regulates transcription of DPH5 [HTRIdb; PMID 20610535]
- FOXP3 (Forkhead box protein P3) regulates transcription of DPH5 [HTRIdb; PMID 20554955]

Intercellular roles and location: intracellular